TGL4 (SGD:S000001797)
GO-CAM causal activity model. Organism: Saccharomyces cerevisiae S288C.

Annotated activities:
- TGL4 has A2-type glycerophospholipase activity [mutant phenotype: PMID 20332534]
- TGL4 has lysophosphatidic acid acyltransferase activity [direct assay: PMID 20332534]
- TGL4 acts in triglyceride mobilization [direct assay: PMID 16135509]
- TGL4 acts in cell budding [mutant phenotype: PMID 19150427]
- TGL4 acts in triglyceride catabolic process [genetic interaction: PMID 16267052]
- TGL4 acts in phospholipid metabolic process [mutant phenotype: PMID 20332534]
- TGL4 has sterol ester esterase activity [mutant phenotype: PMID 20332534]
- TGL4 has triacylglycerol lipase activity [mutant phenotype: PMID 16135509]
Other statements:
- TGL4 (located in lipid droplet) [direct assay: PMID 24868093]